Equation: (2E)-geranyl diphosphate = (1S,5S)-sabinene + diphosphate
Left side:
- (2E)-geranyl diphosphate [geranyl diphosphate(3−)]: CHEBI:58057; formula C10H17O7P2, charge -3; SMILES CC(C)=CCC/C(C)=C/COP(=O)([O-])OP(=O)([O-])[O-]
Right side:
- (1S,5S)-sabinene [(−)-sabinene]: CHEBI:50028; formula C10H16, charge 0; SMILES C=C1CC[C@@]2(C(C)C)C[C@@H]12
- diphosphate [diphosphate(3−)]: CHEBI:33019; formula HO7P2, charge -3; SMILES O=P([O-])([O-])OP(=O)([O-])O
Reaction SMILES (left to right): CC(C)=CCC/C(C)=C/COP(=O)([O-])OP(=O)([O-])[O-]>>[H][C@@]12C[C@]1(C(C)C)CCC2=C.O=P([O-])([O-])OP(=O)([O-])O
Status: approved, chemically balanced.
Specific form of: (2E)-geranyl diphosphate = sabinene + diphosphate (RHEA:68636)

Enzymes curated in Swiss-Prot (1 proteins, 1 organisms):
- Pinus contorta (Shore pine) (Lodgepole pine): TPS-1,8cin (R9QMZ0; physiological direction left-to-right; experimental; PMID:23679205)

Literature: PMID:10441373, PMID:12941302, PMID:8307957

Enzyme classification: EC 4.2.3.109, (-)-sabinene synthase
Gene Ontology function: GO:0080015 sabinene synthase activity
Cross-references: MetaCyc RXN-12981; KEGG R09965
Rhea entry RHEA:25508.
